Compound: Pregnenolone acetate
KEGG compound C14658
Also called: 3beta-Hydroxypregn-5-en-20-one acetate

[Properties]
* Formula: C23H34O3
* Exact mass: 358.2508
* Mol weight: 358.51

[Cross-references]
* CAS: 1778-02-5
* PubChem: 17395658
* ChEBI: 34930
* NIKKAJI: J22.710B
